Ligand: Hcrt
Organism: Mus musculus
Protein name: Hypocretin neuropeptide precursor

Receptors in cell-cell communication lists:
Hcrtr1 (Orexin/Hypocretin receptor type 1): listed by Baccin 2020, Cain 2020, CellChatDB v2, CellTalkDB, ConnectomeDB2025, LIANA mouse consensus, NicheNet v1, OmniPath ligrecextra, Skelly 2018, Yuzwa 2016; HCRT signalling; secreted signaling; KEGG: mmu04080; inferred from the human pair; stimulation; other ligand; curators' verdict: not expressed; PMID 9491897, 10498827, 11162621, 11250867, 11266181, 12208495, 12606634, 12702704, 14691055, 17115071, 18599270, 21362456, 15271651, 11403934, 22550093, 20002100, 21718304, 18488139, 26582739, 11205421
Hcrtr2 (Orexin receptor type 2): listed by Baccin 2020, Cain 2020, CellChatDB v2, CellTalkDB, ConnectomeDB2025, LIANA mouse consensus, NicheNet v1, OmniPath ligrecextra, Skelly 2018, Yuzwa 2016; HCRT signalling; secreted signaling; KEGG: mmu04080; inferred from the human pair; stimulation; other ligand; curators' verdict: not expressed; PMID 9491897, 12208495, 12702704, 18599270, 11162621, 10498827, 27237973, 26582739, 12606634, 33547286, 12890892
Npffr2 (Neuropeptide FF receptor 2): listed by Baccin 2020, Cain 2020, ConnectomeDB2025, LIANA mouse consensus, NicheNet v1, OmniPath ligrecextra, Skelly 2018, Yuzwa 2016; inferred from the human pair; predicted; other ligand; curators' verdict: not expressed; PMID 12609745
Adra1a (Alpha-1A adrenergic receptor): listed by NicheNet v1; predicted
Adra1b (Alpha-1B adrenergic receptor): listed by NicheNet v1; predicted
Adra1d (Alpha-1D adrenergic receptor): listed by NicheNet v1; predicted
Agtr1a (Type-1 angiotensin II receptor A): listed by NicheNet v1; predicted
Avpr1a (Vasopressin V1a receptor): listed by NicheNet v1; predicted
Avpr1b (Vasopressin V1b receptor): listed by NicheNet v1; predicted
Bdkrb1 (B1 bradykinin receptor): listed by NicheNet v1; predicted
Bdkrb2 (B2 bradykinin receptor): listed by NicheNet v1; predicted
Casr (Extracellular calcium-sensing receptor): listed by NicheNet v1; predicted
Cckar (Cholecystokinin receptor type A): listed by NicheNet v1; predicted
Cckbr (Gastrin/cholecystokinin type B receptor): listed by NicheNet v1; predicted
Chrm1 (Muscarinic acetylcholine receptor M1): listed by NicheNet v1; predicted
Chrm3 (Muscarinic acetylcholine receptor M3): listed by NicheNet v1; predicted
Chrm5 (Muscarinic acetylcholine receptor M5): listed by NicheNet v1; predicted
Cysltr1 (Cysteinyl leukotriene receptor 1): listed by NicheNet v1; predicted
Cysltr2 (Cysteinyl leukotriene receptor 2): listed by NicheNet v1; predicted
Ednra (Endothelin-1 receptor): listed by NicheNet v1; predicted
Ednrb (Endothelin receptor type B): listed by NicheNet v1; predicted
F2r (Proteinase-activated receptor 1): listed by NicheNet v1; predicted
F2rl1 (Proteinase-activated receptor 2): listed by NicheNet v1; predicted
F2rl2 (Proteinase-activated receptor 3): listed by NicheNet v1; predicted
F2rl3 (Proteinase-activated receptor 4): listed by NicheNet v1; predicted
Ffar1 (Free fatty acid receptor 1): listed by NicheNet v1; predicted
Ffar2 (Free fatty acid receptor 2): listed by NicheNet v1; predicted
Ffar3 (Free fatty acid receptor 3): listed by NicheNet v1; predicted
Fpr2 (Formyl peptide receptor 2): listed by NicheNet v1; predicted
Gcgr (Glucagon receptor): listed by NicheNet v1; predicted
Ghsr (Growth hormone secretagogue receptor type 1): listed by NicheNet v1; predicted
Gnrhr (Gonadotropin-releasing hormone receptor): listed by NicheNet v1; predicted
Gpr132 (Probable G protein-coupled receptor 132): listed by NicheNet v1; predicted
Gpr17 (Uracil nucleotide/cysteinyl leukotriene receptor): listed by NicheNet v1; predicted
Gpr4 (G protein-coupled receptor 4): listed by NicheNet v1; predicted
Gpr65 (G protein-coupled receptor 65): listed by NicheNet v1; predicted
Gpr68 (G protein-coupled receptor 68): listed by NicheNet v1; predicted
Gprc6a (G protein-coupled receptor family C group 6 member A): listed by NicheNet v1; predicted
Grm1 (Metabotropic glutamate receptor 1): listed by NicheNet v1; predicted
Grm5 (Metabotropic glutamate receptor 5): listed by NicheNet v1; predicted
Grpr (Gastrin-releasing peptide receptor): listed by NicheNet v1; predicted
HLA-DQA1: listed by Yuzwa 2016
HLA-DQB1: listed by Yuzwa 2016
Hrh1 (Histamine H1 receptor): listed by NicheNet v1; predicted
Htr2a (5-hydroxytryptamine receptor 2A): listed by NicheNet v1; predicted
Htr2b (5-hydroxytryptamine receptor 2B): listed by NicheNet v1; predicted
Htr2c (5-hydroxytryptamine receptor 2C): listed by NicheNet v1; predicted
Kiss1r (KiSS-1 receptor): listed by NicheNet v1; predicted
Lpar1 (Lysophosphatidic acid receptor 1): listed by NicheNet v1; predicted
Lpar2 (Lysophosphatidic acid receptor 2): listed by NicheNet v1; predicted
Lpar3 (Lysophosphatidic acid receptor 3): listed by NicheNet v1; predicted
Lpar4 (Lysophosphatidic acid receptor 4): listed by NicheNet v1; predicted
Lpar5 (Lysophosphatidic acid receptor 5): listed by NicheNet v1; predicted
Lpar6 (Lysophosphatidic acid receptor 6): listed by NicheNet v1; predicted
Ltb4r1: listed by NicheNet v1; predicted
Ltb4r2 (Leukotriene B4 receptor 2): listed by NicheNet v1; predicted
Mchr1 (Melanin-concentrating hormone receptor 1): listed by NicheNet v1; predicted
Nmbr (Neuromedin-B receptor): listed by NicheNet v1; predicted
Nmur1 (Neuromedin-U receptor 1): listed by NicheNet v1; predicted
Nmur2 (Neuromedin-U receptor 2): listed by NicheNet v1; predicted
Npffr1: listed by NicheNet v1; predicted
Npsr1 (Neuropeptide S receptor): listed by NicheNet v1; predicted
Ntsr1 (Neurotensin receptor type 1): listed by NicheNet v1; predicted
Ntsr2 (Neurotensin receptor type 2): listed by NicheNet v1; predicted
Opn4 (Melanopsin): listed by NicheNet v1; predicted
Oxtr (Oxytocin receptor): listed by NicheNet v1; predicted
P2ry1 (P2Y purinoceptor 1): listed by NicheNet v1; predicted
P2ry10 (Putative P2Y purinoceptor 10): listed by NicheNet v1; predicted
P2ry2 (P2Y purinoceptor 2): listed by NicheNet v1; predicted
P2ry6 (P2Y purinoceptor 6): listed by NicheNet v1; predicted
Prokr1 (Prokineticin receptor 1): listed by NicheNet v1; predicted
Prokr2 (Prokineticin receptor 2): listed by NicheNet v1; predicted
Ptafr (Platelet-activating factor receptor): listed by NicheNet v1; predicted
Ptger1 (Prostaglandin E2 receptor EP1 subtype): listed by NicheNet v1; predicted
Ptgfr (Prostaglandin F2-alpha receptor): listed by NicheNet v1; predicted
Qrfpr (Pyroglutamylated RF-amide peptide receptor): listed by NicheNet v1; predicted
Tacr1 (Substance-P receptor): listed by NicheNet v1; predicted
Tacr2 (Substance-K receptor): listed by NicheNet v1; predicted
Tacr3 (Neuromedin-K receptor): listed by NicheNet v1; predicted
Tbxa2r (Thromboxane A2 receptor): listed by NicheNet v1; predicted
Trhr (Thyrotropin-releasing hormone receptor): listed by NicheNet v1; predicted
Uts2r (Urotensin-2 receptor): listed by NicheNet v1; predicted
Xcr1 (Chemokine XC receptor 1): listed by NicheNet v1; predicted